MNXR148603: dolichyl-diphosphooligosaccharide:protein-L-asparagine oligopolysaccharidotransferase

Reaction: Protein asparagine (MNXM145923) + dolichyl diphosphooligosaccharide (MNXM738533) = Glycoprotein with the oligosaccharide chain attached by N-glycosyllinkage to protein L-asparagine (MNXM148271) + dolichyl diphosphate (MNXM726930)
Not balanced or not checked.
Compounds:
- Protein asparagine (MNXM145923; keggC:C03021), C5H7N3O3*2, charge 0, SMILES [*]NC(=O)[C@H](CC(N)=O)NC([*])=O
- dolichyl diphosphooligosaccharide (MNXM738533; chebi:15926), C41H71N2O17P2*, charge 0, SMILES [*]O[C@H]1[C@H](O)[C@@H](NC(C)=O)[C@H](O[C@H]2[C@H](O)[C@@H](NC(C)=O)[C@@H](OP(=O)(O)OP(=O)(O)OCCC(C)CC/C=C(/C)CC/C=C(\C)CC/C=C(\C)CCC=C(C)C)O[C@@H]2CO)O[C@@H]1CO
- Glycoprotein with the oligosaccharide chain attached by N-glycosyllinkage to protein L-asparagine (MNXM148271; chebi:5489), C21H32N5O13*3, charge 0, SMILES [*]NC(=O)[C@H](CC(=O)N[C@@H]1O[C@H](CO)[C@@H](O[C@@H]2O[C@H](CO)[C@@H](O[*])[C@H](O)[C@H]2NC(C)=O)[C@H](O)[C@H]1NC(C)=O)NC([*])=O
- dolichyl diphosphate (MNXM726930; chebi:15750), C25H46O7P2, charge 0, SMILES CC(C)=CCC/C(C)=C/CC/C(C)=C/CC/C(C)=C\CCC(C)CCOP(=O)(O)OP(=O)(O)O
EC numbers: 2.4.99.18 (dolichyl-diphosphooligosaccharide--protein glycotransferase)

The same reaction in each source database:
- KEGG R04216 (dolichyl-diphosphooligosaccharide:protein-L-asparagine oligopolysaccharidotransferase): Dolichyl diphosphooligosaccharide + Protein asparagine <=> Dolichyl diphosphate + Glycoprotein with the oligosaccharide chain attached by N-glycosyl linkage to protein L-asparagine
